Complex: FLT1-VEGFB186 complex
Species: Homo sapiens
Database: CORUM
Description: Both VEGF-B (VEGF-B186, VEGF-B167) splice isoforms selectively bind to VEGFR-1 but not to VEGFR-2 or VEGFR-3. Binding regulates plasminogen activator activity, suggesting a role for VEGF-B in the regulation of extracellular matrix degradation, cell adhesion, and migration. Excess of VEGFA blocks the binding of VEGF-B to FLT1, indicating that the interaction sites on the receptor are at least partially overlapping. VEGF-B186 is a splice variant of VEGFB.
Synonyms: FLT1-VEGF-B186 complex; VEGFR1-VEGF-B186 complex
Functions: angiogenesis; cell surface receptor protein tyrosine kinase signaling pathway; vascular endothelial growth factor signaling pathway; vascular endothelial growth factor receptor signaling pathway; regulation of extracellular matrix assembly
Drugs: The tyrosine kinase inhibitor axitinib is a selective inhibitor of VEGFR-1 (FLT1), -2 (KDR) and -3 (FLT4). Binding of axitinib to the kinase domain of VEGF receptors stabilizes an inactive conformation of the kinase, thus inhibiting signal transduction by VEGF (PMID: 19876699). Pazopanib (GW786034), is a multitargeted tyrosine kinase inhibitor targeting VEGFR-1, -2, and -3, PDGFR-A, -B, and c-Kit. Pazopanib binds to the ATP pocket of the tyrosine kinase on the internal domain of the receptor, inhibiting activation and downstream VEGFR signaling (PMID: 23359171). Sunitinib (SU11248) is a multitargeted tyrosine kinase inhibitor of VEGFR-1, -2, -3, PDGFRs, KIT, FLT3, RET and CSF-1R. Sunitinib binds to the ATP pocket of the tyrosine kinase on the internal domain of the receptor, inhibiting activation and downstream VEGFR signaling (PMID: 23359171). Nintedanib (BIBF 1120) is a multitargeted tyrosine kinase inhibitor which simultaneously acts on three key receptor families involved in angiogenesis: VEGFR1-3, PDGFRA,-B and FGFR1-4. Nintedanib binds to the ATP pocket of the tyrosine kinase on the internal domain of the receptor, inhibiting activation and downstream VEGFR signaling (PMID: 18559524, 23359171). Aflibercept forms a homogenous 1:1 complex with multiple VEGFR1 and VEGFR2 ligands, including VEGF-A, -B, -C, -D and PlGF thereby blocking not only the amino acids necessary for VEGFR1/R2 binding but also occludes the heparin-binding site on VEGF165 (PMID: 38239196; 27234973).
Cell line: HEK293-T cells
Purification: anti bait coimmunoprecipitation
Reference: PMID 9751730

Subunits (2):
- VEGFB (vascular endothelial growth factor B): Vascular endothelial growth factor B
- FLT1 (fms related receptor tyrosine kinase 1): Vascular endothelial growth factor receptor 1
